# inter-alpha-trypsin inhibitor heavy chain H4
KEGG ortholog K24514
Symbol: ITIH4

[Genes in model organisms]
Homo sapiens (human): ITIH4
Rattus norvegicus (rat): Itih4
